Xylose Metabolism in an organism that the file does not name
Subsystem of Published model iPP668, a genome-scale metabolic model of an organism that the file does not name. It holds 1 reaction.
The model file names no subsystems; reactions are grouped by the subsystem or pathway that their identifiers have in BiGG, VMH, KEGG or MetaCyc, so a group may be only a fragment of its pathway.

reaction | equation | compartment | EC | gene rule | PMID
XYLR: Xylose reductase | h + nadph + xyl-D => nadp + xylt | cytoplasm | 1.1.1.21, 1.1.1.307 | - | -